Pathway figure: Innate immune remodeling by short‐term intensive fasting
Paper: Innate immune remodeling by short‐term intensive fasting. Jiawei Qian, et al. Aging Cell. 2021 Nov;20(11):e13507. PMC8590100, F3
Automatic matches of the figure's words to Homo sapiens gene names (unchecked): RAF1, ULK2, ATG13, ATG12, ATG7, ATG101, ATG10, TSC2, ATG3, GAPDH, AKT1, AKT2, RHEB, STX17, BAD, LAMP1, MTOR, DEPTOR, MLST8, HMGB1, ATG5, SNAP29, TBK1, TANK, VMP1, WDR41, CTSD, CTSL, CTSB, TRAF6, UVRAG, RUBCN

Caption: Intensive fasting increases autophagy level of leukocytes. (A) Annotated heatmap of differentially expressed proteins involved in the autophagy process. The signaling pathway is adapted from kegg pathway hsa04140. (B) Measurement of LC3 protein by western blotting
